Type: protein
Organism: Homo sapiens

Curated causal relations that act on it:
- ATM (Serine-protein kinase ATM) up-regulates the activity of [this protein] by phosphorylation.
  Evidence (PMID 31225475; Homo sapiens): [this protein] links RNF8 and RNF168 in the DNA double strand break response. The protein kinase ATM phosphorylates [this protein], which recruits it to the DNA lesion by promoting the interaction between MDC1 and [this protein]. [this protein] is subsequently ubiquitinated by RNF8, which acts as a docking site for RNF168, thereby recruiting the ubiquitin ligase to the damage site. RNF168, in turn, ubiquitinates H2A-type histones to amplify the DNA damage response and recruit downstream DNA repair proteins for proper DSB signaling.
- RNF8 (E3 ubiquitin-protein ligase RNF8) up-regulates the activity of [this protein] by ubiquitination.
  Evidence (PMID 31225475; Homo sapiens): [this protein] links RNF8 and RNF168 in the DNA double strand break response. The protein kinase ATM phosphorylates [this protein], which recruits it to the DNA lesion by promoting the interaction between MDC1 and [this protein]. [this protein] is subsequently ubiquitinated by RNF8, which acts as a docking site for RNF168, thereby recruiting the ubiquitin ligase to the damage site. RNF168, in turn, ubiquitinates H2A-type histones to amplify the DNA damage response and recruit downstream DNA repair proteins for proper DSB signaling.

Regulated entity: L3MBTL2
Identifier: Q969R5
Protein name: Lethal(3)malignant brain tumor-like protein 2